Causal activity model. Organism: Mus musculus.

1. activity of Flvcr2 [mutant phenotype: PMID 38693257]
   occurs in: brain [PMID 38693257]
   is causally upstream of or within choline transport [mutant phenotype: PMID 38693257]

2. choline binding, enabled by Flvcr2 [direct assay: PMID 38693257]
   is causally upstream of or within, positive effect (+) transport across blood-brain barrier [mutant phenotype: PMID 38693257]

Gene products: Flvcr2

Model: Flvcr2 mouse PMID:38693257